Candidate Homo sapiens genes, from OCR of the figure and alias matching: EGF, CCND1, MYC
Candidate Mus musculus genes, from OCR of the figure and alias matching: Egf, ras, Ccnd1, Myc

Caption: EGFR signaling pathway. The figure depicts the downstream pathways following activation of the EGF receptor. Binding of a ligand to the receptor activates the tyrosine kinase (K) which then activates the downstream signaling pathways that eventually lead to increased proliferation, cell cycle progression and decreased apoptosis. Solid arrows indicate stimulation, while dashed arrows indicate suppression. Sites of action of the tyrosine kinase inhibitors (TKIs) and monoclonal antibodies are also shown.Abbreviations: EGFR, endothelial growth factor receptor; PI3K, phosphoinositide-3-kinase; STAT, signal transducer and activator of transcription; JAK, Janus kinase; pAKT, phospho AKT; MAPK, mitogen-activated protein kinase.
Paper: EGFR targeted therapy in non-small cell lung cancer: potential role of cetuximab. Chad A Reade, et al. Biologics. 2009;3:215-224. PMC2726075, F1
Pathway figure: EGFR signaling pathway
